RAS signaling pathway and genes mutated in juvenile myelomonocytic leukemia (in black)
RAS diseases in children. Charlotte M. Niemeyer. Haematologica. 2014 Nov;99(11):1653-1662. PMC4222471, F2

The RAS signaling pathway and genes mutated in juvenile myelomonocytic leukemia (in black).

Candidate Homo sapiens genes, from OCR of the figure and alias matching: SOS1, GRB2, NF1, JAK2, CBL, RAF1, MTOR
